Folate Metabolism in Escherichia coli O55:H7 str. CB9615
Subsystem of iG2583_1286, a genome-scale metabolic model of Escherichia coli O55:H7 str. CB9615. It holds 9 reactions and 10 genes.

1. Glycolaldehyde dehydrogenase (GCALDD), EC 1.2.1.21
   Glycolaldehyde + H2O + NAD+ => Glycolate + 2 H+ + NADH  (cytosol)
   Genes: aldA

2. Formyltetrahydrofolate deformylase (FTHFD), EC 3.5.1.10
   10-Formyltetrahydrofolate + H2O => Formate + H+ + 5,6,7,8-Tetrahydrofolate  (cytosol)
   Genes: purU

3. Formate-tetrahydrofolate ligase (FTHFLi), EC 6.3.4.3
   ATP + Formate + 5,6,7,8-Tetrahydrofolate => 10-Formyltetrahydrofolate + ADP + Phosphate  (cytosol)

4. Methenyltetrahydrofolate cyclohydrolase (MTHFC), EC 3.5.4.9, 1.5.1.15
   H2O + 5,10-Methenyltetrahydrofolate <=> 10-Formyltetrahydrofolate + H+  (cytosol)
   Genes: folD

5. Glycine Cleavage System (GLYCL), EC 1.4.4.2, 1.8.1.4, 2.1.2.10
   Glycine + NAD+ + 5,6,7,8-Tetrahydrofolate => CO2 + 5,10-Methylenetetrahydrofolate + NADH + Ammonium  (cytosol)
   Genes: gcvH and gcvP and gcvT and lpd

6. Methylenetetrahydrofolate dehydrogenase (NADP) (MTHFD), EC 1.5.1.5
   5,10-Methylenetetrahydrofolate + NADP+ <=> 5,10-Methenyltetrahydrofolate + NADPH  (cytosol)
   Genes: folD

7. Tetrahydrofolate aminomethyltransferase (THFAT), EC 2.1.2.10
   H2O + 5,10-Methenyltetrahydrofolate => 5-Formyltetrahydrofolate + H+  (cytosol)
   Genes: glyA

8. Aminomethyltransferase (FOMETRi), EC 2.1.2.10
   5-Formyltetrahydrofolate + H+ => H2O + 5,10-Methenyltetrahydrofolate  (cytosol)
   Genes: ygfA

9. 5,10-methylenetetrahydrofolate reductase (NADH) (MTHFR2), EC 1.5.1.20
   2 H+ + 5,10-Methylenetetrahydrofolate + NADH => 5-Methyltetrahydrofolate + NAD+  (cytosol)
   Genes: metF

Genes: purU, aldA, gcvH, gcvP, gcvT, lpd, ygfA, folD, metF, glyA